Cytochrome P450 4A11 (CYP4A11, UniProt Q02928)

Organism: Homo sapiens
Cofactors: Heme
EC: 1.14.15.3

Function
Catalyzes the omega- and (omega-1)-hydroxylation of various fatty acids such as laurate, myristate and palmitate. Has little activity toward prostaglandins A1 and E1. Oxidizes arachidonic acid to 20-hydroxyeicosatetraenoic acid (20-HETE).

Reactions catalysed
Arachidonic acid + Oxygen => 20-Hydroxyeicosatetraenoic acid + Water

Reactions it takes part in
 => Hydroxymethylglutaryl-CoA synthase, mitochondrial + NADP-dependent malic enzyme + Cholesterol 7-alpha-monooxygenase + 7-alpha-hydroxycholest-4-en-3-one 12-alpha-hydroxylase + Sterol 26-hydroxylase, mitochondrial + Lipoprotein lipase + Long-chain-fatty-acid--CoA ligase 1 + Peroxisomal bifunctional enzyme + Cytochrome P450 4A11 + Non-specific lipid-transfer protein + Peroxisomal acyl-coenzyme A oxidase 2 + Carnitine O-palmitoyltransferase 2, mitochondrial + Long-chain specific acyl-CoA dehydrogenase, mitochondrial + Medium-chain specific acyl-CoA dehydrogenase, mitochondrial